Tropomyosins
Signalling relations curated in SPIKE. Organism: Homo sapiens.
Tropomyosin is an actin-binding protein that regulates actin mechanics.

- Family with members: TPM4, TPM3, TPM2, TPM1